MNXR186030: reaction in the MetaNetX namespace

Reaction: 3-hydroxypentanoyl-CoA (MNXM1101909) + phosphate (MNXM9) = 4-phosphopentanoyl-CoA (MNXM818744) + H2O (WATER)
Mass and charge balanced.
Compounds:
- 3-hydroxypentanoyl-CoA (MNXM1101909; chebi:231432), C26H40N7O18P3S, charge -4, SMILES CCC(O)CC(=O)SCCNC(=O)CCNC(=O)[C@H](O)C(C)(C)COP(=O)([O-])OP(=O)([O-])OC[C@H]1O[C@@H](N2C=NC3=C2N=CN=C3N)[C@H](O)[C@@H]1OP(=O)([O-])[O-]
- phosphate (MNXM9; chebi:43474), HO4P, charge -2, SMILES [H]OP(=O)([O-])[O-]
- 4-phosphopentanoyl-CoA (MNXM818744; chebi:231934), C26H39N7O21P4S, charge -6, SMILES CC(CCC(=O)SCCNC(=O)CCNC(=O)[C@H](O)C(C)(C)COP(=O)([O-])OP(=O)([O-])OC[C@H]1O[C@@H](N2C=NC3=C2N=CN=C3N)[C@H](O)[C@@H]1OP(=O)([O-])[O-])OP(=O)([O-])[O-]
- H2O (WATER; mnx:WATER), H2O, charge 0, SMILES [H]O[H]
EC numbers: 5.4.4.M2

The same reaction in each source database:
- MetaCyc RXN-19191: 4-(phosphooxy)pentanoyl-CoA + H2O => 3-hydroxypentanoyl-CoA + phosphate
- ModelSEED rxn44974: H2O + 4-(phosphooxy)pentanoyl-CoA = Phosphate + CPD-15660
